Current strategies to generate tolDCs
Targeting Dendritic Cell Function during Systemic Autoimmunity to Restore Tolerance. Juan P. Mackern-Oberti, et al. Int J Mol Sci. 2014 Sep;15(9):16381-16417. PMC4200801, F3

Current strategies to generate tolDCs. (A) Metabolic control of different cellular processes such as inhibition of mitochondiral phosphorylation (Dexamethasone- Dex), glycolysis, lipid metabolism (PPARγ agonists such as rosiglitazone) and cell cycling (rapamycin); (B) Drug intervention to promote the induction of tolDCs is mainly achieved by drugs, which interfere with NF-κB signaling pathway (Dex-dexamethasone, VD3-vitamin D3, aspirin, BAY11-7082). NF-κB signaling pathway is a crucial event during DC activation and maturation process; (C) Biological compounds such as the anti-inflammatory cytokines IL-10 and TGF-β are powerful tolerogenic agents which induce tolDCs with the capacity of secrete high levels of anti-inflammatory cytokines; (D) The modification of DCs with RNAi and lentivirus (or adenovirus) vectors offers new approaches to generate tolDCs. By the transduction of RNAi specific for pro-inflammatory cytokines (IL12, IL23) or co-stimulatory molecules (CD40 and CD86), the immunogenicity of DCs is severely affected. In contrast, the transduction of lentiviral (or adenoviral) vectors containing anti-inflammatory genes, such as heme oxygenase-1(HO-1) or IL-10, could also induce the generation of tolDCs which keep the capacity of produce anti-inflammatory cytokines with a low expression of co-stimulatory molecules. Generally, independent of the protocol used to induce the tolerogenic phenotype, tolDCs are resistant to pro-inflammatory stimuli. Remarkably, when tolDCs interact with T cells, they prevent cellular activation, proliferation and the production of pro-inflammatory cytokines such as IL-4, IL-17 and IFNγ while inducing (or no effect on) the production of IL-10. In addition, tolDCs could also interact with B cells reducing activation, plasma cell differentiation and the production of immunoglobulins. All these data promote tolDCs as a potential approach for the treatment of systemic autoimmune diseases in which both T and B cells responses are deregulated. Black arrows indicate inflammatory pathways. Grey arrows indicate anti-inflammatory pathways. Blunted lines indicate inhibition.

Text mining of the figure suggests these Homo sapiens genes: IL10, MTOR, CD86, CD80, CD40, IL6, GATA3
Text mining of the figure suggests these Mus musculus genes: Il10, Mtor, Cd86, Cd80, Cd40, Il6, Relb, Gata3
